MNXR146628: U2GAAT

Reaction: UDP-alpha-D-glucosamine + R-3-Hydroxyoctadecanoyl-acyl-carrierprotein- = ACP + UDP-2-hydroxyoctadecanoyl-D-glucosamine
Not balanced or not checked.
Compounds:
- UDP-alpha-D-glucosamine (MNXM1104814; chebi:78718), C15H24N3O16P2, charge -1, SMILES [NH3+][C@H]1[C@@H](OP(=O)([O-])OP(=O)([O-])OC[C@H]2O[C@@H](N3C=CC(=O)NC3=O)[C@H](O)[C@@H]2O)O[C@H](CO)[C@@H](O)[C@@H]1O
- R-3-Hydroxyoctadecanoyl-acyl-carrierprotein- (MNXM735183; seedM:cpd15371)
- ACP (MNXM740696; seedM:cpd11493)
- UDP-2-hydroxyoctadecanoyl-D-glucosamine (MNXM92707; biggM:u2hga_HP)

The same reaction in each source database:
- ModelSEED rxn10913 (U2GAAT): UDP-glucosamine + R-3-Hydroxyoctadecanoyl-acyl-carrierprotein- = ACP + UDP-2-hydroxyoctadecanoyl-D-glucosamine
